FHL2
Type: protein
Organism: Homo sapiens
Identifier: Q14192
Protein name: Four and a half LIM domains protein 2

Targets:
FHL2 up-regulates AR by binding. PMID 10654935
FHL2 down-regulates the activity of SPHK1 by binding. PMID 16888242